Organism: Listeria monocytogenes serovar 1/2a (strain ATCC BAA-679 / EGD-e)

Sub-pathway: L-seryl-tRNA(Sec) from L-serine and tRNA(Sec)
Step 1 of 1: Serine--tRNA ligase, gene serS (lmo2747), UniProt Q8Y3T4, EC 6.1.1.11
  tRNA(Ser) + L-serine + ATP = L-seryl-tRNA(Ser) + AMP + diphosphate + H(+) [RHEA:12292]
  tRNA(Sec) + L-serine + ATP = L-seryl-tRNA(Sec) + AMP + diphosphate + H(+) [RHEA:42580]
  Location: Cytoplasm
  Function: Catalyzes the attachment of serine to tRNA(Ser). Is also able to aminoacylate tRNA(Sec) with serine, to form the misacylated tRNA L-seryl-tRNA(Sec), which will be further converted into selenocysteinyl-tRNA(Sec).
  Evidence for the pathway: by sequence model

Pathway: selenocysteinyl-tRNA(Sec) biosynthesis (aminoacyl-trna biosynthesis) in Listeria monocytogenes serovar 1/2a (strain ATCC BAA-679 / EGD-e).
